Organism: Escherichia coli K-12 MG1655
EC: 1.-.-.-
General function: oxidoreductase activity

Gene Ontology:
Function: oxidoreductase activity

Protein: Uncharacterized oxidoreductase YohF (yohF, b2137, UniProt P33368)